MNXR174118: N-acetylglucosaminyl-proteoglycan 4-beta-glucuronosyltransferase

Reaction: UDP + Heparan-glucuronate-terminal = UDP-alpha-D-glucuronate + N-acetyl-alpha-D-glucosaminide-[heparan sulfate]
Not balanced or not checked.
Compounds:
- UDP (MNXM1102128; chebi:58223), C9H11N2O12P2, charge -3, SMILES O=C1C=CN([C@@H]2O[C@H](COP(=O)([O-])OP(=O)([O-])[O-])[C@@H](O)[C@H]2O)C(=O)N1
- Heparan-glucuronate-terminal (MNXM526216; seedM:cpd27236), C7H10O6*, charge -1, SMILES [*]O[C@H]1O[C@H](C(=O)[O-])[C@@H](O)[C@H](O)[C@H]1C
- UDP-alpha-D-glucuronate (MNXM1104890; chebi:58052), C15H19N2O18P2, charge -3, SMILES O=C1C=CN([C@@H]2O[C@H](COP(=O)([O-])OP(=O)([O-])O[C@H]3O[C@H](C(=O)[O-])[C@@H](O)[C@H](O)[C@H]3O)[C@@H](O)[C@H]2O)C(=O)N1
- N-acetyl-alpha-D-glucosaminide-[heparan sulfate] (MNXM167900; metacycM:Heparan-NAc-glucosaminide), C8H14NO6*, charge 0, SMILES [*]O[C@H]1O[C@H](CO)[C@@H](O)[C@H](O)[C@H]1NC(C)=O
EC numbers: 2.4.1.225 (N-acetylglucosaminyl-proteoglycan 4-beta-glucuronosyltransferase)

The same reaction in each source database:
- ModelSEED rxn17575 (N-acetylglucosaminyl-proteoglycan 4-beta-glucuronosyltransferase; 2.4.1.225-RXN.c; N-acetylglucosaminylproteoglycan beta-1,4-glucuronyltransferase; UDP-alpha-D-glucuronate:N-acetyl-alpha-D-glucosaminyl-(1->4)-beta-D-glucuronosyl-proteoglycan 4-beta-glucuronosyltransferase; heparan glucuronyltransferase II): UDPglucuronate + Heparan-NAc-glucosaminide = UDP + Heparan-glucuronate-terminal
- ModelSEED rxn17576 (N-acetylglucosaminyl-proteoglycan 4-beta-glucuronosyltransferase; 2.4.1.225-RXN.g; N-acetylglucosaminylproteoglycan beta-1,4-glucuronyltransferase; UDP-alpha-D-glucuronate:N-acetyl-alpha-D-glucosaminyl-(1->4)-beta-D-glucuronosyl-proteoglycan 4-beta-glucuronosyltransferase; heparan glucuronyltransferase II): UDPglucuronate + Heparan-NAc-glucosaminide = UDP + Heparan-glucuronate-terminal
